Signaling by Agrin
Organism: Homo sapiens
Source: CellPhoneDB v5

Ligand -> receptor pairs (+ joins subunits):
- AGRN -> MUSK+LRP4 (ligand-receptor)
- AGRN -> PTPRS (ligand-receptor)

Ligand-side genes: AGRN (Agrin)
Receptor genes: LRP4 (Low-density lipoprotein receptor-related protein 4); MUSK (Muscle, skeletal receptor tyrosine-protein kinase); PTPRS (Receptor-type tyrosine-protein phosphatase S)